MNXR133944: hydroxymethylglutaryl-CoA synthase

Reaction: acetyl-CoA (MNXM1104266) + S-(3-Oxobutyl)-CoA (MNXM165120) + H2O (WATER) = S-(4-Carboxy-3-hydroxy-isoamyl)-CoA (MNXM169034) + CoA (MNXM727276)
Not balanced or not checked.
Compounds:
- acetyl-CoA (MNXM1104266; chebi:57288), C23H34N7O17P3S, charge -4, SMILES CC(=O)SCCNC(=O)CCNC(=O)[C@H](O)C(C)(C)COP(=O)([O-])OP(=O)([O-])OC[C@H]1O[C@@H](N2C=NC3=C2N=CN=C3N)[C@H](O)[C@@H]1OP(=O)([O-])[O-]
- S-(3-Oxobutyl)-CoA (MNXM165120; sabiorkM:24581), C25H42N7O17P3S, charge 0, SMILES CC(=O)CCSCCN=C(O)CCN=C(O)[C@H](O)C(C)(C)COP(=O)(O)OP(=O)(O)OC[C@H]1O[C@@H](N2C=NC3=C(N)N=CN=C32)[C@H](O)[C@@H]1OP(=O)(O)O
- H2O (WATER; mnx:WATER), H2O, charge 0, SMILES [H]O[H]
- S-(4-Carboxy-3-hydroxy-isoamyl)-CoA (MNXM169034; sabiorkM:24591)
- CoA (MNXM727276; chebi:57287), C21H32N7O16P3S, charge -4, SMILES CC(C)(COP(=O)([O-])OP(=O)([O-])OC[C@H]1O[C@@H](N2C=NC3=C2N=CN=C3N)[C@H](O)[C@@H]1OP(=O)([O-])[O-])[C@@H](O)C(=O)NCCC(=O)NCCS
EC numbers: 2.3.3.10 (hydroxymethylglutaryl-CoA synthase)

The same reaction in each source database:
- SABIO-RK 9727: H2O + Acetyl-CoA + S-(3-Oxobutyl)-CoA = Coenzyme A + S-(4-Carboxy-3-hydroxy-isoamyl)-CoA
